# The Glycan Glucosyl Transferase (OpgH) Family (TC 4.D.3)

Transporter Classification Database family. Class 4: Group Translocators; subclass 4.D: Polysaccharide Synthase/Exporters. Superfamily: Glycosyl Transferase/Transporter (GTT) Superfamily.

Growth rate and nutrient availability are the primary determinants of size in single-celled organisms: rapidly growing E. coli cells are more than twice as large as their slow growing counterparts. Hill et al. (2013) reported the identification of the glucosyltransferase OpgH as a nutrient-dependent regulator of E. coli cell size. During growth under nutrient-rich conditions, OpgH localizes to the nascent septal site, where it antagonizes assembly of the tubulin-like cell division protein FtsZ, delaying division and increasing cell size. OpgH may sequester FtsZ from growing polymers. OpgH is functionally analogous to UgtP, a Bacillus subtilis glucosyltransferase that inhibits cell division in a growth rate-dependent fashion. In a striking example of convergent evolution, OpgH and UgtP share no detectable sequence similarity, have distinct enzymatic activities, and appear to inhibit FtsZ assembly through different mechanisms. Comparative analysis of E. coli and B. subtilis revealed conserved aspects of growth rate regulation and cell size control that are likely to be broadly applicable. These include the conservation of uridine diphosphate glucose as a proxy for nutrient status and the use of moonlighting enzymes to couple growth rate-dependent phenomena to central metabolism.

Cellulose synthesis and transport across the inner bacterial membrane is mediated by a complex of the membrane-integrated catalytic BcsA subunit and the membrane-anchored, periplasmic BcsB protein. Morgan et al. 2013 presented the crystal structure of a complex of BcsA and BcsB from Rhodobacter sphaeroides containing a translocating polysaccharide. The structure of the BcsA-BcsB translocation intermediate revealed the architecture of the cellulose synthase, demonstrated how BcsA forms a cellulose-conducting channel, and suggested a model for the coupling of cellulose synthesis and translocation in which the nascent polysaccharide is extended by one glucose molecule at a time.

Plant cellulose microfibrils are synthesized by a process that propels the cellulose synthase complex (CSC) through the plane of the plasma membrane. All catalytic subunits, known as cellulose synthase A (CESA) proteins, are S-acylated (Kumar et al. 2016). Analysis of Arabidopsis CESA7 revealed four cysteines in variable region 2 (VR2) and two cysteines at the carboxy terminus (CT) as S-acylation sites. Mutating both the VR2 and CT cysteines permits CSC assembly and trafficking to the Golgi but prevents localization to the plasma membrane. Estimates suggest that a single CSC contains more than 100 S-acyl groups, which greatly increase the hydrophobic nature of the CSC and likely influence its immediate membrane environment.

Cellulose synthase is a membrane-integrated processive glycosyltransferase that couples the elongation of the cellulose polymer with its translocation across the plasma membrane. Verma et al. 2023 presented substrate- and product-bound cryoEM structures of the homotrimeric cellulose synthase isoform-8 (CesA8) from hybrid aspen (poplar). UDP-glucose binds to a conserved catalytic pocket adjacent to the entrance to a transmembrane channel. The substrate's glucosyl unit is coordinated by conserved residues of the glycosyltransferase domain and amphipathic interface helices. Site-directed mutagenesis of a conserved gating loop capping the active site revealed its critical function for catalytic activity. Molecular dynamics simulations revealed prolonged interactions of the gating loop with the substrate molecule, particularly across its central conserved region. These transient interactions likely facilitate the proper positioning of the substrate molecule for glycosyl transfer and cellulose translocation (Verma et al. 2023).